phosphoenolpyruvate--glycerone phosphotransferase
Rhea reaction RHEA:18381

Enzyme classification: EC 2.7.1.121, phosphoenolpyruvate--glycerone phosphotransferase
Equation: dihydroxyacetone + phosphoenolpyruvate = dihydroxyacetone phosphate + pyruvate
Left side:
- dihydroxyacetone: CHEBI:16016; formula C3H6O3, charge 0; SMILES O=C(CO)CO
- phosphoenolpyruvate [phosphonatoenolpyruvate]: CHEBI:58702; formula C3H2O6P, charge -3; SMILES C=C(OP(=O)([O-])[O-])C(=O)[O-]
Right side:
- dihydroxyacetone phosphate [glycerone phosphate(2−)]: CHEBI:57642; formula C3H5O6P, charge -2; SMILES O=C(CO)COP(=O)([O-])[O-]
- pyruvate: CHEBI:15361; formula C3H3O3, charge -1; SMILES CC(=O)C(=O)[O-]
Reaction SMILES (left to right): O=C(CO)CO.C=C(OP(=O)([O-])[O-])C(=O)[O-]>>O=C(CO)COP(=O)([O-])[O-].CC(=O)C(=O)[O-]
Status: approved, chemically balanced.
Gene Ontology function: GO:0047324 phosphoenolpyruvate-glycerone phosphotransferase activity
Cross-references: EcoCyc 2.7.1.121-RXN; MetaCyc 2.7.1.121-RXN; KEGG R01012

Enzymes curated in Swiss-Prot (15 proteins, 6 organisms):
- Escherichia coli (strain K12): dhaM, PEP-dependent dihydroxyacetone kinase, phosphoryl donor subunit DhaM (P37349; experimental; PMID:11350937); dhaL, PEP-dependent dihydroxyacetone kinase, ADP-binding subunit DhaL (P76014; experimental; PMID:11350937); dhaK, PEP-dependent dihydroxyacetone kinase, dihydroxyacetone-binding subunit DhaK (P76015; experimental; PMID:11350937)
- Klebsiella michiganensis (strain ATCC 8724 / DSM 4798 / JCM 20051 / NBRC 3318 / NRRL B-199 / KCTC 1686 / BUCSAV 143 / CCM 1901): dhaM, PEP-dependent dihydroxyacetone kinase, phosphoryl donor subunit DhaM (A0A0H3H456; by similarity)
- Lactococcus lactis subsp. lactis (strain IL1403) (Streptococcus lactis): dhaM, PTS-dependent dihydroxyacetone kinase, phosphotransferase subunit DhaM (Q9CIV6; by similarity); dhaL, PTS-dependent dihydroxyacetone kinase, ADP-binding subunit DhaL (Q9CIV7; by similarity); dhaK, PTS-dependent dihydroxyacetone kinase, dihydroxyacetone-binding subunit DhaK (Q9CIV8; by similarity)
- Listeria innocua serovar 6a (strain ATCC BAA-680 / CLIP 11262): dhaM-1, PEP-dependent dihydroxyacetone kinase 1, phosphoryl donor subunit DhaM (Q927E4; by similarity); dhaL-1, PEP-dependent dihydroxyacetone kinase 1, ADP-binding subunit DhaL (Q927E5; by similarity); dhaK-1, PTS-dependent dihydroxyacetone kinase 1, dihydroxyacetone-binding subunit DhaK (Q927E6; by similarity); dhaM-2, PEP-dependent dihydroxyacetone kinase 2, phosphoryl donor subunit DhaM (Q92ET9; curator inference; PMID:22773791); dhaK-2, PTS-dependent dihydroxyacetone kinase 2, dihydroxyacetone-binding subunit DhaK (Q92EU2; curator inference; PMID:22773791); dhaL-2, PEP-dependent dihydroxyacetone kinase 2, ADP-binding subunit DhaL (Q92EU3; curator inference; PMID:22773791)
- Pantoea ananatis (strain LMG 20103): dhaM, PEP-dependent dihydroxyacetone kinase, phosphoryl donor subunit DhaM (D4GL26; by similarity)
- Providencia stuartii (strain MRSN 2154): dhaM, PEP-dependent dihydroxyacetone kinase, phosphoryl donor subunit DhaM (P0DN88; by similarity)

Literature: PMID:6368745, PMID:22773791
